Enhanced GATA4 expression in senescent systemic lupus erythematosus monocytes promotes high levels of IFNA production
Enhanced GATA4 expression in senescent systemic lupus erythematosus monocytes promotes high levels of IFNα production. Taiga Kuga, et al. Front Immunol. 2024;15:1320444. PMC11007064, F6

Proposed mechanisms of enhanced IFNα production in SLE monocytes. Steady-state SLE monocytes exhibit a cellular senescence phenotype as evidenced by CDKN2A upregulation. When exposed to large amounts of self-DNA derived from various triggers such as viruses, apoptotic cells, and NETs, as well as increased mitochondrial DNA (mtDNA) in the cytoplasm, the activation of the cGAS-STING pathway is enhanced in SLE monocytes. This results in the promotion of cellular senescence and GATA4 induction, which further enhances IFNα production. We propose that these mechanisms may be responsible for a vicious cycle of inflammation, especially during an active disease state or flare in SLE patients.

Candidate Homo sapiens genes, from OCR of the figure and alias matching: CDKN2A, CGAS, IRF3, GATA4
